# alkaline phosphatase (Alkaline phosphatase, phoA, UniProt P00634)

Organism: Escherichia coli K-12
EC: 3.1.3.1

## Function
Involved in catalytic activity. A phosphate monoester + H(2)O = an alcohol + phosphate.

## Reactions catalysed
Water + 4-nitrophenylphosphate => Phosphate + 4-Nitrophenol
NADP + Water => NAD + Phosphate